Targeting EGFR Co-dependent Signaling Pathways in Glioblastoma.
Targeting EGFR Co-dependent Signaling Pathways in Glioblastoma. Feng Liu, et al. Wiley Interdiscip Rev Syst Biol Med. ;10(1):10.1002/wsbm.1398. PMC5732032, F4

(a) Hyperactivated EGFR signaling activities converge on the elevation of c-MYC to promote anaerobic glycolysis (Warburg effect) in GBM cells. This effect can be suppressed by dual inhibition of PI3K and mTOR inhibitor(s). (b) Amplified and hyperactivated EGFR can also stimulate thousands of distal cis-regulatory elements called enhancers to promote a cancer-driving gene expression program. Small molecule compound such as JQ1 can intercept this epigenomic reprogramming activity by inactivating an enhancer-binding transcription cofactor BRD4. (c) In the brain, hyperactivated EGFR increases cholesterol update in GBM cells. LXR agonist like LXR-623 suppresses cholesterol update by activating an endogenous cholesterol homeostasis pathway involving IDOL, which degrades LDLR, and ABCA1, which transports cholesterol out of the cell.

Automatic matches of the figure's words to Homo sapiens gene names (unchecked): LDLR, BRD4, SOX9, FOXG1, ABCA1
